MNXR199050: reaction in the MetaNetX namespace

Reaction: xanthotoxin (MNXM4666) + O2 (MNXM735438) + NADPH (MNXM738702) = 5-hydroxyxanthotoxin (MNXM5557) + NADP(+) (MNXM5) + H2O (WATER)
Mass and charge balanced.
Compounds:
- xanthotoxin (MNXM4666; chebi:18358), C12H8O4, charge 0, SMILES COC1=C2OC(=O)C=CC2=CC2=C1OC=C2
- O2 (MNXM735438; chebi:15379), O2, charge 0, SMILES O=O
- NADPH (MNXM738702; chebi:57783), C21H26N7O17P3, charge -4, SMILES NC(=O)C1=CN([C@@H]2O[C@H](COP(=O)([O-])OP(=O)([O-])OC[C@H]3O[C@@H](N4C=NC5=C4N=CN=C5N)[C@H](OP(=O)([O-])[O-])[C@@H]3O)[C@@H](O)[C@H]2O)C=CC1
- 5-hydroxyxanthotoxin (MNXM5557; chebi:78326), C12H7O5, charge -1, SMILES COC1=C2OC(=O)C=CC2=C([O-])C2=C1OC=C2
- NADP(+) (MNXM5; chebi:58349), C21H25N7O17P3, charge -3, SMILES NC(=O)C1=CC=C[N+]([C@@H]2O[C@H](COP(=O)([O-])OP(=O)([O-])OC[C@H]3O[C@@H](N4C=NC5=C4N=CN=C5N)[C@H](OP(=O)([O-])[O-])[C@@H]3O)[C@@H](O)[C@H]2O)=C1
- H2O (WATER; mnx:WATER), H2O, charge 0, SMILES [H]O[H]
EC numbers: 1.14.14.-

The same reaction in each source database:
- KEGG R12877: Xanthotoxin + NADPH + Oxygen + H+ <=> 5-Hydroxyxanthotoxin + NADP+ + H2O
